Reaction class: C1c-C1c:*-*:C1a+C5a+R-C1a+C5a+R
KEGG reaction class RC01206 (atom-type changes at the reaction centre, the different atoms and the matched atoms)

## Substrate-product pairs
- (2S)-2-Methylacyl-CoA / (2R)-2-Methylacyl-CoA

## Reactions
- (2S)-2-Methylacyl-CoA <=> (2R)-2-Methylacyl-CoA (R04729)
